Equation: (4Z,7Z,10Z,13Z,16Z,19Z)-docosahexaenoate + reduced [NADPH--hemoprotein reductase] + O2 = 22-hydroxy-(4Z,7Z,10Z,13Z,16Z,19Z)-docosahexaenoate + oxidized [NADPH--hemoprotein reductase] + H2O + H(+)
Left side:
- (4Z,7Z,10Z,13Z,16Z,19Z)-docosahexaenoate: CHEBI:77016; formula C22H31O2, charge -1; SMILES CC/C=C\C/C=C\C/C=C\C/C=C\C/C=C\C/C=C\CCC(=O)[O-]
- reduced [NADPH--hemoprotein reductase]: GENERIC:11964; reactive part FMNH2 (CHEBI:57618)
- O2 [dioxygen]: CHEBI:15379; formula O2, charge 0; SMILES O=O
Right side:
- 22-hydroxy-(4Z,7Z,10Z,13Z,16Z,19Z)-docosahexaenoate [(4Z,7Z,10Z,13Z,16Z,19Z)-22-hydroxydocosahexaenoate]: CHEBI:77015; formula C22H31O3, charge -1; SMILES O=C([O-])CC/C=C\C/C=C\C/C=C\C/C=C\C/C=C\C/C=C\CCO
- oxidized [NADPH--hemoprotein reductase]: GENERIC:11965; reactive part FMN (CHEBI:58210)
- H2O [water]: CHEBI:15377; formula H2O, charge 0; SMILES O
- H(+) [hydron]: CHEBI:15378; formula H, charge 1; SMILES [H+]
Reaction SMILES (left to right): CC/C=C\C/C=C\C/C=C\C/C=C\C/C=C\C/C=C\CCC(=O)[O-].CC1=C(C)C=C2C(=C1)NC1=C(NC(=O)NC1=O)N2C[C@H](O)[C@H](O)[C@H](O)COP(=O)([O-])[O-].O=O>>O=C([O-])CC/C=C\C/C=C\C/C=C\C/C=C\C/C=C\C/C=C\CCO.CC1=C(C)C=C2C(=C1)/N=C1/C(=O)[N-]C(=O)N=C1N2C[C@H](O)[C@H](O)[C@H](O)COP(=O)([O-])[O-].[H]O[H].[H+]
Status: approved, chemically balanced.

Enzymes curated in Swiss-Prot (7 proteins, 4 organisms):
- Homo sapiens (Human): CYP4F2 (P78329; physiological direction left-to-right; experimental; PMID:18577768); CYP4F3 (Q08477; physiological direction left-to-right; experimental; PMID:18577768); CYP4V2 (Q6ZWL3; physiological direction left-to-right; experimental; PMID:22772592); CYP4F11 (Q9HBI6; physiological direction left-to-right; experimental; PMID:19932081)
- Mus musculus (Mouse): Cyp4v2 (Q9DBW0; physiological direction left-to-right; by similarity)
- Pongo abelii (Sumatran orangutan) (Pongo pygmaeus abelii): CYP4V2 (Q5RCN6; physiological direction left-to-right; by similarity)
- Rattus norvegicus (Rat): Cyp4v2 (A2RRT9; physiological direction left-to-right; by similarity)

Literature: PMID:18577768, PMID:22772592, PMID:16820285, PMID:19932081

Enzyme classification: EC 1.14.14.79, docosahexaenoic acid omega-hydroxylase
Cross-references: KEGG R10795; MetaCyc RXN-15675
Rhea entry RHEA:40155.
